Organism: Homo sapiens

Regulation collected from pathway and interaction resources:
USO1 (General vesicular transport factor p115) activates [this gene product] [HPRD, SIGNOR; PMID 10931861, 11035033, 11927603, 23555793]
CASP3 complex inhibits [this gene product] [SIGNOR; PMID 14970262]
AR (Androgen receptor) regulates transcription of [this gene product] [HTRIdb; PMID 20610535]
FOXP3 (Forkhead box protein P3) regulates transcription of [this gene product] [HTRIdb; PMID 20554955]
Cleavage at Asp1881 by CASP3 [SIGNOR; PMID 14970262]
Binding partners, no direction known: ACBD3 [HINT, HPRD, Lit-BM-17; PMID 11590181, 23572552]; BRMS1 [HPRD, SPIKE; PMID 16169070]; CAV2 [HPRD, SPIKE; PMID 16169070]; CEP126 [HPRD, SPIKE; PMID 16169070, 17145710]; MAPK7 [SPIKE; PMID 20936779]; NDUFA1 [HPRD, SPIKE; PMID 16169070]; PFN2 [HPRD, Lit-BM-17, SPIKE; PMID 16169070]; SKIL [HPRD, SPIKE; PMID 15231748]; SLC2A3 [HPRD, SPIKE; PMID 16169070]; SREBF2 [SPIKE; PMID 20936779]; UBE2I [SPIKE; PMID 20936779]; VTI1B [HPRD, SPIKE; PMID 16169070]

Intercellular roles and location: intracellular, transmembrane, transmembrane predicted

Target: GOLGB1
Identifier: Q14789
Protein name: Golgin subfamily B member 1